PRKD3 (Homo sapiens): relations recorded in Comparative Toxicogenomics Database
Gene-to-gene relations here were derived automatically, often by joining two papers through a shared chemical. They need not mean that one gene acts on the other.

PRKD3 has its expression controlled by IL13 [PMID 37182445]; IL4 [PMID 37182445].
PRKD3 is affected by (+)-catechin [PMID 24763279]; Arsenic Trioxide [PMID 20458559]; Resveratrol [PMID 23557933]; all-trans-retinoic acid [PMID 33167477]; aristolochic acid A [PMID 33212167]; benzo[a]pyrene [PMID 19770486, 20064835, 27901495]; benzo[a]pyrene diol epoxide I [PMID 19150397]; bisphenol A [PMID 31601247]; carbamazepine [PMID 24752500]; chenodeoxycholic acid [PMID 33819548]; cisplatin [PMID 27594783]; cobalt dichloride [PMID 19320972]; coumarin [PMID 35688186]; deoxycholic acid [PMID 33819548]; diclofenac [PMID 24752500]; dicrotophos [PMID 28302478]; doxorubicin [PMID 29803840]; folic acid [PMID 21867686]; fulvestrant [PMID 31601247]; glycochenodeoxycholic acid [PMID 33819548]; glycocholic acid [PMID 33819548]; glycodeoxycholic acid [PMID 33819548]; hexadecanoic acid [PMID 28073184]; ivermectin [PMID 32959892]; lipopolysaccharide [PMID 37182445].
PRKD3 is affected by paracetamol [PMID 21420995, 33387578, 33819548]; quercetin [PMID 21632981]; sunitinib [PMID 31533062]; tartrazine [PMID 33819548]; thimerosal [PMID 27188386]; trichostatin A [PMID 24935251]; triclosan [PMID 33819548]; valproic acid [PMID 21427059, 23179753, 24935251, 25979313, 27188386, 29154799].